CTNNA3: innate immunity interactions
Curated in InnateDB. Organism: Homo sapiens.

- CTNNA3 physically associates with CTNNB1 (physical association). anti bait coimmunoprecipitation, epithelial cell, embryonic kidney cell line, PMID 11590244
- CTNNA3 physically associates with CTNNB1 (physical association). anti tag coimmunoprecipitation, epithelial cell, embryonic kidney cell line, PMID 11590244
- CTNNA3 physically associates with PKP1 (physical association). two hybrid, PMID 17535849
- CTNNA3 physically associates with PKP2 (physical association). coimmunoprecipitation, PMID 17535849
- CTNNA3 physically associates with PKP2 (physical association). two hybrid, PMID 17535849
- CTNNA3 physically associates with PKP3 (physical association). two hybrid, PMID 17535849
- GATA4 physically associates with CTNNA3 promoter (physical association). electrophoretic mobility supershift assay, cardiac muscle cell, cardic muscle, PMID 15302915
- Gata4 physically associates with CTNNA3 promoter (physical association). coimmunoprecipitation, PMID 15302915
- STOX1 physically associates with CTNNA3 promoter (physical association). chromatin immunoprecipitation assay, trophoblast, PMID 20400461